# ZNF280A (zinc finger protein 280A)

Organism: Homo sapiens
Source: CollecTRI2
Regulator class: DNA-binding transcription factor
Content: signed links from curated resources and from text mining of abstracts (ExTRI2); counts in brackets are statements of an increase or a decrease

Activated targets (2):
- RPS14 (ribosomal protein S14): ExTRI2; PMID 36059657
- EIF3C (eukaryotic translation initiation factor 3 subunit C): ExTRI2; PMID 33414445

Targets with no sign in the literature, given a positive sign by the database's default rules (2):
- MAPK9 (mitogen-activated protein kinase 9): ExTRI2; PMID 37345848
- CCND1 (cyclin D1): ExTRI2; PMID 37345848
